RHEA:48880: aerobic carbon monoxide dehydrogenase

Enzyme classification: EC 1.2.5.3, aerobic carbon monoxide dehydrogenase
Equation: CO + a quinone + H2O = a quinol + CO2
Left side:
- CO [carbon monoxide]: CHEBI:17245; formula CO, charge 0; SMILES [C-]#[O+]
- a quinone [1,4-benzoquinones]: CHEBI:132124; formula C6O2R4, charge 0; SMILES [1*]C1=C([2*])C(=O)C([3*])=C([4*])C1=O
- H2O [water]: CHEBI:15377; formula H2O, charge 0; SMILES O
Right side:
- a quinol [hydroquinones]: CHEBI:24646; formula C6H2O2R4, charge 0; SMILES [1*]c1c([2*])c(O)c([3*])c([4*])c1O
- CO2 [carbon dioxide]: CHEBI:16526; formula CO2, charge 0; SMILES O=C=O
Reaction SMILES (left to right): [C-]#[O+].[1*]C1=C([2*])C(=O)C([3*])=C([4*])C1=O.[H]O[H]>>[1*]C1=C(O)C([4*])=C([3*])C(O)=C1[2*].O=C=O
Status: approved, chemically balanced.
Gene Ontology function: GO:0008805 aerobic carbon monoxide dehydrogenase activity
Cross-references: MetaCyc RXN-17357; KEGG R11168

Enzymes curated in Swiss-Prot (9 proteins, 3 organisms):
- Afipia carboxidovorans (strain ATCC 49405 / DSM 1227 / KCTC 32145 / OM5) (Oligotropha carboxidovorans): coxL, Carbon monoxide dehydrogenase large chain (P19919; experimental; PMID:12475995, PMID:21275368); coxM, Carbon monoxide dehydrogenase medium chain (P19920; experimental; PMID:12475995, PMID:21275368); coxS, Carbon monoxide dehydrogenase small chain (P19921; experimental; PMID:12475995, PMID:21275368)
- Afipia carboxydohydrogena (Pseudomonas carboxydohydrogena): cutL, Carbon monoxide dehydrogenase large chain (P19916; by similarity); cutM, Carbon monoxide dehydrogenase medium chain (P19917; by similarity); cutS, Carbon monoxide dehydrogenase small chain (P19918; by similarity)
- Hydrogenophaga pseudoflava (Pseudomonas carboxydoflava): cutL, Carbon monoxide dehydrogenase large chain (P19913; by similarity); cutM, Carbon monoxide dehydrogenase medium chain (P19914; by similarity); cutS, Carbon monoxide dehydrogenase small chain (P19915; by similarity)

Literature: PMID:16091936, PMID:25156151, PMID:12475995, PMID:21275368, PMID:12515558, PMID:10636886, PMID:25377894
